EC 1.14.14.23: cholesterol 7alpha-monooxygenase (BRENDA) (part 3 of 4)
Reaction: cholesterol + [reduced NADPH-hemoprotein reductase] + O2 = 7alpha-hydroxycholesterol + [oxidized NADPH-hemoprotein reductase] + H2O

Localisation:
- microsome; Rattus norvegicus, Homo sapiens, Oryctolagus cuniculus, Mesocricetus auratus, Gallus gallus, Mus musculus [Boyd 1973, Rush 1980, Erickson 1981, Nguyen 1990, Kalles 1981, Waxman 1986, Chiang 1990, Suckling 1989, Ogishima 1987, Ozasa 1981, Miki 1987, Souidi 1999, Galman 2003, Kinowaki 2002, Tanaka 2003, Shin 2005, Maeda 2005, Handschin 2005, Abrahamsson 2005, Stroup 2005, Charoenteeraboon 2005, Wang 2007, Li 2006, Hubacek 2006, Wooton-Kee 2008]
- microsome; further papers [Burke 2009, Taniguchi 2008, Li 2010a, Song 2010, Shinkyo 2011]

Source tissue:
- Cyp7a1 and the bile acid pool size are increased 2-3fold in lactating postpartum rats, the regulatory mechanism functions via altered interaction of nuclear receptors with the Cyp7a1 proximal promoter and altered expression of regulatory signaling pathways in postpartum rats at day 10; Rattus norvegicus [Wooton-Kee 2010]
- enzyme activity in rats of different strains and with different sexes, the enzyme is upregulated in both female and male Nagase analbuminemic rats compared to Sprague-Dawley rats, overview; Rattus norvegicus [Shin 2005]
- enzyme expression analysis in mice fed normal or Western diets for 3 weeks and then given intraperitoneal injections of vehicle (corn oil) or 1alpha,25-dihydroxyvitamin D3 in 4 doses of 0.0025 mg/kg, every other day. Increased levels of Cyp7a1/CYP7A1 mRNA in mouse hepatocytes treated with 1alpha,25-dihydroxyvitamin D3; Mus musculus [Chow 2014]
- culture condition:cholesterol-grown cell (Mycobacterium smegmatis can grow on cholesterol as the sole carbon source); Mycolicibacterium smegmatis [Frank 2015]
- gall bladder; Mus musculus [Li 2010a]
- HEK-293 cell; Homo sapiens [Lammel Lindemann 2014]
- HEK-293 cell (enzyme expression analysis, increased levels of Cyp7a1/CYP7A1 mRNA in human hepatocytes treated with 1alpha,25-dihydroxyvitamin D3); Homo sapiens [Chow 2014]
- Hep-G2 cell; Homo sapiens [Abrahamsson 2005, Stroup 2005, Charoenteeraboon 2005, Gilardi 2007, Han 2009, Song 2009, Song 2010, Michelini 2012, Chow 2014]
- Hep-G2 cell (HepG2 cell transformed with a cyp7alpha-reporter gene (promoter fragment fused to firefly luciferase)); Homo sapiens [Nass 2008]
- Hep-G2 cell (different catechins, (-)-epicatechin gallate, (-)-epigallocatechin-3-gallate, (-)-epigallocatechin and (-)-epicatechin, up-regulates the CYP7A1 mRNA level by 5.5-, 4.2-, 2.9- and 1.9-fold, respectively, compared with the control); Homo sapiens [Lee 2008]
- Hep-G2 cell (importance of histone deacetylases in the feedback regulation of CYP7A1 transcription); Homo sapiens [Mitro 2007]
- HEP-G2/2.2.1 cell (HepG2 cell transformed with a cyp7alpha-reporter gene (promoter fragment fused to firefly luciferase)); Homo sapiens [Nass 2008]
- hepatocyte; Gallus gallus, Mus musculus, Homo sapiens [Handschin 2005, Wang 2007, Han 2009, Song 2009, Song 2010, Li 2010b, Krishnamurthy 2016, Chow 2014, Lammel Lindemann 2014]
- hepatocyte (primary hepatocyte); Rattus norvegicus [Kawase 2013]
- hepatocyte (primary, CYP7A1 expression analysis in absence or presence of isnulin); Homo sapiens [Li 2006]
- hepatocyte (wheat antioxidants significantly up-regulate the mRNA of cholesterol 7alpha-hydroxylase, the key enzyme for cholesterol metabolism, in primary rat hepatocytes); Rattus norvegicus [Cheng 2008]
- Huh-7 cell; Homo sapiens [Song 2010]
- intestine; Mus musculus [Li 2010a, Fu 2014]
- liver; Rattus norvegicus, Homo sapiens, Oryctolagus cuniculus, Mesocricetus auratus, Mus musculus, Gallus gallus [Mitton 1971, Boyd 1973, Rush 1980, Andersson 1985, Erickson 1981, Nguyen 1990, Kalles 1981, Waxman 1986, Chiang 1990, Suckling 1989, Ogishima 1987, Danielsson 1984, Ozasa 1981, Miki 1987, Souidi 1999, Yamada 2000, Galman 2003, Tiemann 2004, Handschin 2005, Abrahamsson 2005, Li 2006, Hubacek 2006, Wooton-Kee 2008, Burke 2009, Kojima 2009]
- liver; further papers [Li 2009, Han 2009, Song 2009, Xie 2009, Taniguchi 2008, Zhang 2009, Zhou 2009, Wooton-Kee 2010, Li 2010a, Song 2010, Li 2010b, Shinkyo 2011, Krishnamurthy 2016, Chow 2014, Tempel 2014, Fu 2014, Lammel Lindemann 2014]
- liver (Cyp7a1 expression pattern in wild-type and Cyp8b1 null mice livers, Cyp7a1 expression in wild type mice shows a zonal distribution pattern, Cyp8b1 knockout mice show increased expression of Cyp7a1, overview); Mus musculus [Wang 2007]
- liver (chlorella powder or cholesterol + bile acid increases enzyme activity significantly); Rattus norvegicus [Shibata 2007]
- liver (distribution of vitamin D receptor and enzyme proteins in the liver by immunostaining, overview); Mus musculus [Chow 2014]
- liver (effects of gender on hepatic enzyme activity, overview); Rattus norvegicus [Shin 2005]
- liver (enzyme activity during liver regeneration after hepatectomy, 7alpha-hydroxylase activities recover after day 3 and are not reduced on days 3, 5, or 7 compared to those of sham-operated rats); Rattus norvegicus [Maeda 2005]
- liver (expression profile of the Cyp7a transcript in wild-type mice shows a strong circadian rhythm in both the 12L:12D light-dark cycle and constant darkness. In Clock/Clock mutant mice expression profile of the Cyp7a transcript also exhibits a circadian rhythm at an enhanced level with a lower amplitude, although its protein level becomes arrhythmic at a high level. Active CLOCK is essential for the robust circadian expression of Cyp7a. Clock-controlled genes - DBP, DEC2, and REV-ERBalpha/beta are direct regulators required for the robust circadian rhythm of Cyp7a. The circadian rhythm of Cyp7a is regulated by multiple transcription factors, including DBP, REV-ERBalpha/beta, LXRalpha, HNF4alpha DEC2, E4BP4, and PPARalpha); Mus musculus [Noshiro 2007]
- liver the cyp7A1 gene plays an important role in development of hypercholesterolemia in PHHC rats; Rattus norvegicus [Hubacek 2008]
- small intestine; Rattus norvegicus [Wooton-Kee 2010]

Post-translational modification:
- enzyme has a partial requirement for phospholipid; Rattus norvegicus [Rush 1980]
- phosphoprotein (the enzyme is phosphorylated at multiple amino acids, overview); Homo sapiens [Stroup 2005]
- side-chain modification (enzyme activity decreases after dephosphorylation with alkaline phosphatase and increases after phosphorylation with cAMP-dependent protein kinase); Homo sapiens, Rattus norvegicus [Nguyen 1996]

Variants:
- construction of Cyp7a1-tg mice overexpressing rat Cyp7a1, phenotype, overview; Mus musculus [Li 2010a]
- generation of a mutant CYP7A1 promoter luciferase construct with deletion of putative HSE binding site for HSF-1, in the CYP7A1 promoter region (-922 to -901) and determination of luciferase activity in the hepatocytes; Mus musculus [Krishnamurthy 2016]
- genotyping and frequency of polymorphisms in human populations, overview; Homo sapiens [Hubacek 2006]
- naturally occuring polymorphisms of gene CYP7AI are C203A and T469C in the promoter region, and IVS6 + G363A in the 3'-end of the gene, the genetic variants are of no physiologic importance; Homo sapiens [Abrahamsson 2005]
- A204C (nucleotide exchange, a naturally occuring promoter polymorphism in the CYP7A1 gene, the genetic variant shows less total cholesterol level decrease in response to dietary changes in different types of dietary intervention studies compared to C204 homozygotes, overview); Homo sapiens [Hubacek 2006]
- A278C (nucleotide exchange, a naturally occuring promoter polymorphism in the CYP7A1 gene); Homo sapiens [Hubacek 2006]
- C16A (strongly decreased activity); Homo sapiens [Tanaka 2003]
- C175A (decreased activity); Homo sapiens [Tanaka 2003]
- C17A (increased activity); Homo sapiens [Tanaka 2003]
- C444A (no activity); Homo sapiens [Tanaka 2003]
- C44A (decreased activity); Homo sapiens [Tanaka 2003]
- C476A (no activity); Homo sapiens [Tanaka 2003]
- C554T (nucleotide exchange, a naturally occuring promoter polymorphism in the CYP7A1 gene); Homo sapiens [Hubacek 2006]
- C69A (no effect on activity); Homo sapiens [Tanaka 2003]
- C90A (decreased activity); Homo sapiens [Tanaka 2003]
- naturally occuring promoter variant -204A > C (rs3808607) of the CYP7A1 gene, genotyping, functionality of the -204A > C variant, electrophoretic mobility gel shift assays, overview. The C-construct causes a 78% promoter activity increase and gel-shift assays howed lower affinity for nuclear transcription factors, while in silico experiments predict a binding site for inhibitory nuclear factors RXR-CAR; Homo sapiens [De Castro-Oros 2010]
- T104L (the mutant is similar to the wild-type in ligand binding and catalytic properties and readily crystallizes with substrates. The structure of the T104L mutant in complex with cholest-4-en-3-one explicitly identifies key residues involved in 7alpha-hydroxylation); Homo sapiens [Tempel 2014]

Subunits:
- x * 50000, approximately, SDS-PAGE; Homo sapiens [Stroup 2005]
- x * 51000, SDS-PAGE, expressed in Escherichia coli; Homo sapiens, Rattus norvegicus [Nguyen 1996]
- x * 52000, SDS-PAGE; Rattus norvegicus [Ogishima 1987]
- x * 53000, SDS-PAGE; Rattus norvegicus [Chiang 1990]
- x * 58000, SDS-PAGE; Homo sapiens, Rattus norvegicus, Oryctolagus cuniculus [Kinowaki 2002, Tanaka 2003]

Molecular weight:
- 51000, SDS-PAGE; Rattus norvegicus [Andersson 1985]
- MW of cytochrome P-450: 48000, SDS-PAGE; Oryctolagus cuniculus [Miki 1987]
- 50000 Da (x * 50000, approximately, SDS-PAGE); Homo sapiens [Stroup 2005]
- 51000 Da (x * 51000, SDS-PAGE, expressed in Escherichia coli); Homo sapiens, Rattus norvegicus [Nguyen 1996]
- 52000 Da (x * 52000, SDS-PAGE); Rattus norvegicus [Ogishima 1987]
- 53000 Da (x * 53000, SDS-PAGE); Rattus norvegicus [Chiang 1990]
- 58000 Da (x * 58000, SDS-PAGE); Homo sapiens, Rattus norvegicus, Oryctolagus cuniculus [Kinowaki 2002, Tanaka 2003]

pH optimum:
- 7.2 (assay at); Homo sapiens [Tempel 2014]
- 7.4; Rattus norvegicus [Ogishima 1987]
- 7.4 (assay at); Rattus norvegicus [Maeda 2005]
- 7.5 (assay at); Homo sapiens [Charoenteeraboon 2005]

Temperature optimum:
- 37 °C (assay at); Rattus norvegicus, Homo sapiens [Maeda 2005, Charoenteeraboon 2005, Tempel 2014]

Stability:
- rapid inactivation upon incubating microsomes with NADPH, half-life: 1 h, addition of dithiothreitol partially protects against inactivation; Homo sapiens, Rattus norvegicus, Oryctolagus cuniculus [Kinowaki 2002]

Crystal structure:
- wild-type CYP7A1 in the ligand-free state, structure-based mutation T104L in the B' helix, corresponding to the nonpolar residue of CYP7B1, is used to obtain crystals of complexes with cholest-4-en-3 -one and with cholesterol oxidation product 7-ketocholesterol, hanging drop vapor diffusion method, mixing 0f 0.001 ml of protein solution with 0.001 ml of reservoir solution containing 0.1 M sodium chloride, 0.1 M trisodium citrate, pH 5.5, and 20% PEG 400, 18°C, to obtain a complex with cholest-4-en-3-one, a T104L mutant is used, and the crystals are grown in conditions containing 0.1 M MES, pH 6.0, and 18% PEG 550 monomethylether and soaked with 20% glycerol. For the T104L mutant-7KCh complex, crystals are grown in 0.1 M sodium chloride, 0.1 M tri-sodium citrate, pH 5.6, and 20% PEG 400, room temperature, X-ray diffraction structure determination and analysis at 1.90-2.75 A resolution; Homo sapiens [Tempel 2014]

Cloning:
- Cyp7a1 expression pattern in wild-type and Cyp8b1 null mice livers, overview; Mus musculus [Wang 2007]
- Cyp7a1-tg mice overexpressing rat Cyp7a1 complementary DNA under an ApoE3 hepatic control region; Rattus norvegicus [Li 2011, Li 2013]
- expressed in Mus musculus liver; Homo sapiens [Li 2013]
- expression in Escherichia coli; Homo sapiens, Rattus norvegicus [Nguyen 1996]
- expression of His6-tagged enzyme in Escherichia coli strain BL21(DE3), stable expression of CYP7A cDNA using the cytomegalovirus promoter and the bovine growth hormone polyadenylation signal in Hep-G2 cells; Homo sapiens [Stroup 2005]
- gene CYP7A1, DNA sequence determination and analysis, phylogenetic tree, expression analysis and regulation, overview; Gallus gallus [Handschin 2005]
- gene Cyp7a1, enzyme expression analysis; Homo sapiens [Lammel Lindemann 2014]
- gene CYP7A1, genetic structure, the gene contains six exons and five introns and is located on chromosome 8 at 8q11-q12, CYP7A1 mRNA levels are regulated through the farnesoid X receptor and the liver X receptor by many stimuli including cholesterol, bile acids, cytokines, steroid hormones, and thyroid hormone; Homo sapiens [Hubacek 2006]
- gene CYP7A1, genotyping, overview. Expression of promoter constructs in HepG2 cells; Homo sapiens [De Castro-Oros 2010]
- gene CYP7A1, transient expression in Hep-G2 cells; Homo sapiens [Li 2006]
- gene CYP7AI, genotyping, overexpression of genetic variants in Hep-G2 cells; Homo sapiens [Abrahamsson 2005]
- mutant Cyp7A1 promoter fragment cloned luciferase construct is generated using wild-type CYP7A1 promoter cloned luciferase, the gene contains a HSF-1 binding site in the CYP7A1 promoter region, oligonucleotides corresponding to -922 to -901 bases; Mus musculus [Krishnamurthy 2016]
- native and mutated genes expressed in COS-1 cells; Homo sapiens [Tanaka 2003]
- recombinant enzyme expressed in transgenic mice; Homo sapiens [Tiemann 2004]

Purification:
- 2 isoenzymes: I and II; Rattus norvegicus [Chiang 1990]
- native and recombinant enzyme partially by microsome preparation; Homo sapiens [Stroup 2005]
- partially from Hep-G2 cells by microsome preparation; Homo sapiens [Charoenteeraboon 2005]
- purification of cytochrome P-450; Oryctolagus cuniculus [Miki 1987]
- purification of P-450 7alpha; Rattus norvegicus [Andersson 1985]

Application:
- analysis (development of a straightforward dual-reporter bioluminescent assay to simultaneously monitor isoform CYP7A1 transcriptional regulation and cell viability in Chlamydia pneumoniae and human cytomegalovirus infected human hepatoblastoma Hep-G2 cells); Homo sapiens [Michelini 2012]
- medicine (CYP7A1 overexpression in transgenic mice leads to marked activation of the steroid response element-binding protein 2-regulated cholesterol metabolic network and absence of bile acid repression of lipogenic gene expression in livers. Cyp7a1-tg mice show significantly elevated hepatic cholesterol synthesis rates, but reduced hepatic fatty acid synthesis rates, which is accompanied by increased 14C-glucose-derived acetyl-coenzyme A incorporation into sterols for fecal excret); Rattus norvegicus [Li 2013]
- medicine (Chlamydia pneumoniae and human cytomegalovirus infections significantly decrease isoform CYP7A1 promoter activity in a dose-dependent manner, with maximal inhibitions of 33% and 32%, respectively); Homo sapiens [Michelini 2012]
- medicine (association of CYP7A1 gene polymorphisms with the risk of gallbladder cancer. This polymorphism plays a significant role in the pathogenesis of gallbladder cancer which is causatively related to depressed bile acid production. The proposed tumorigenic mechanism for gallbladder cancer is independent of gallstone pathway and appears to be mediated by increase in concentration and accumulation of toxic substances in gallbladder, generated in liver as a consequence of lipid peroxidation and other catabolic reactions); Homo sapiens [Srivastava 2008]
- medicine (in inborn error of metabolism known as Smith-Lemli-Opitz syndrome, 7-oxocholesterol levels may also be elevated in tissue and fluids as a result of CYP7A1 oxidation of 7-dehydrocholesterol); Homo sapiens [Shinkyo 2011]
- medicine (manipulation of hormone signaling pathways can provide a strategy to enhance Cyp7a1 activity in human patients); Homo sapiens [Lammel Lindemann 2014]
- medicine (polymorphisms/mutations described so far at the CYP7A1 promoter do not impair enzyme activity and most likely do not contribute directly to hypercholesterolemia and/or increased cardiovascular risk); Homo sapiens [Gilardi 2007]
- medicine (upregulation of CYP7A1 mRNA in hypercholesterolemic rats treated with extracts from steamed and dried roots of Panax ginseng C.A. Meyer. Treatment leads to decreased ratios of low-density lipoprotein-cholesterol to high-density lipoprotein-cholesterol. In-vitro studies also show the upregulation of CYP7A1 mRNA and protein levels by the addition of ginsenosides Ro, Rg3, Re, Rg1, and Rg2 to rat primary hepatocytes); Rattus norvegicus [Kawase 2013]

References:
[Mitton 1971] Mitton, J.R.; Scholan, N.A.; Boyd, G.S. The oxidation of cholesterol in rat liver sub-cellular particles. The cholesterol-7-alpha-hydroxylase enzyme system (1971), Eur. J. Biochem., 20, 569-579.
[Boyd 1973] Boyd, G.S.; Grimwade, A.M.; Lawson, M.E. Studies on rat-liver microsomal cholesterol 7alpha-hydroxylase (1973), Eur. J. Biochem., 37, 334-340.
[Rush 1980] Rush, W.R.; Gibson, G.G.; Parke, D.V. The purification and reconstitution of cytochrome P-450-dependent cholesterol 7alpha-hydroxylase activity from rat liver microsomal fractions (1980), Biochem. Soc. Trans., 8, 102-103.
[Andersson 1985] Andersson, S.; Bostr๖m, H.; Danielsson, H.; Wikvall, K. Purification from rabbit and rat liver of cytochromes P-450 involved in bile acid biosynthesis (1985), Methods Enzymol., 111, 364-377.
[Erickson 1981] Erickson, S.K.; Bösterling, B. Cholesterol 7alpha-hydroxylase from human liver: partial purification and reconstruction into defined phospholipid-cholesterol vesicles (1981), J. Lipid Res., 22, 872-876.
[Nguyen 1990] Nguyen, L.B.; Shefer, S.; Salen, G.; Ness, G.; Tanaka, R.D.; Packin, V.; Thomas, P.; Shore, V.; Batta, A. Purification of cholesterol 7alpha-hydroxylase from human and rat liver and production of inhibiting polyclonal antibodies (1990), J. Biol. Chem., 265, 4541-4546.
[Kalles 1981] Kalles, I.; Wikvall, K. Role of sulfhydryl groups in catalytic activity of purified cholesterol 7alpha-hydroxylase system from rabbit and rat liver microsomes (1981), Biochem. Biophys. Res. Commun., 100, 1361-1369.
[Waxman 1986] Waxman, D.J. Rat hepatic cholesterol 7alpha-hydroxylase: biochemical properties and comparison to constitutive and xenobiotic-inducible cytochrome P-450 enzymes (1986), Arch. Biochem. Biophys., 247, 335-345.
[Chiang 1990] Chiang, J.Y.L.; Miller, W.F.; Lin, G.M. Regulation of cholesterol 7alpha-hydroxylase in the liver. Purification of cholesterol 7alpha-hydroxylase and the immunochemical evidence for the induction of cholesterol 7alpha-hydroxylase by cholestyramine and circadian rhythm (1990), J. Biol. Chem., 265, 3889-3897.
[Suckling 1989] Suckling, K.E.; Jackson, B.; Suffolk, R.A.; Houghton, J.D.; Suckling, C.J. Effects of 6,6-difluorocholestanol and 7,7-difluorocholestanol on hepatic enzymes of cholesterol metabolism (1989), Biochim. Biophys. Acta, 1002, 401-404.
[Ogishima 1987] Ogishima, T.; Deguchi, S.; Okuda, K. Purification and characterization of cholesterol 7alpha-hydroxylase from rat liver microsomes (1987), J. Biol. Chem., 262, 7646-7650.
[Danielsson 1984] Danielsson, H.; Kalles, I.; Wikvall, K. Regulation of hydroxylations in biosynthesis of bile acids. Isolation of a protein from rat liver cytosol stimulating reconstituted cholesterol 7alpha-hydroxylase activity (1984), J. Biol. Chem., 259, 4258-4262.
[Ozasa 1981] Ozasa, S.; Boyd, G.S. Cholesterol 7alpha-hydroxylase of rat liver. Studies on the solubilisation, resolution and reconstitution of the enzyme complex (1981), Eur. J. Biochem., 119, 263-272.
[Miki 1987] Miki, N.; Miura, R.; Miyake, Y. Purification and characterization of cholesterol 7alpha-hydroxylase cytochrome P-450 of untreated rabbit liver microsomes (1987), J. Biochem., 101, 1087-1094.
[Nguyen 1996] Nguyen, L.B.; Shefer, S.; Salen, G.; Chiang, J.Y.L.; Patel, M. Cholesterol 7alpha-hydroxylase activities from human and rat liver are modulated in vitro posttranslationally by phosphorylation/dephosphorylation (1996), Hepatology, 24, 1468-1474.
[Souidi 1999] Souidi, M.; Parquet, M.; Ferezou, J.; Lutton, C. Modulation of cholesterol 7alpha-hydroxylase and sterol 27-hydroxylase activities by steroids and physiological conditions in hamster (1999), Life Sci., 17, 1585-1593.
[Yamada 2000] Yamada, M.; Nagatomo, J.; Setoguchi, Y.; Kuroki, N.; Higashi, s.; Setoguchi, T. Circadian Rhytms of sterol 12alpha-hydroxylase, cholesterol 7alpha-hydroxylase and DBP involved in rat cholesterol catabolism (2000), Biol. Chem., 381, 1149-1153.
[Galman 2003] Galman, C.; Arvidsson, I.; Angelin, B.; Rudling, M. Monitoring hepatic cholesterol 7alpha-hydroxylase activity by assay of the stable bile acid intermediate 7alpha-hydroxy-4-cholesten-3-one in peripheral blood (2003), J. Lipid Res., 44, 859-866.
[Kinowaki 2002] Kinowaki, M.; Tanaka, S.; Maeda, Y.; Higashi, S.; Okuda, K.; Setoguchi, T. Half-life of cholesterol 7alpha-hydroxylase activity and enzyme mass differ in animals and humans when determined by a monoclonal antibody against human cholesterol 7alpha-hydroxylase (2002), J. Steroid Biochem. Mol. Biol., 81, 377-380.
[Tanaka 2003] Tanaka, S.; Kinowaki, M.; Eto, T.A.; Ota, Y.; Maeda, Y.; Okuda, K.; Setoguchi, T.; Chijiiwa, K. Sulfhydryl groups responsible for extreme lability of human cholesterol 7alpha-hydroxylase identified by site-directed mutagenesis (2003), J. Steroid Biochem. Mol. Biol., 86, 35-40.
[Tiemann 2004] Tiemann, M.; Han, Z.; Soccio, R.; Bollineni, J.; Shefer, S.; Sehayek, E.; Breslow, J.L. Cholesterol feeding of mice expressing cholesterol 7alpha-hydroxylase increases bile acid pool size despite decreased enzyme activity (2004), Proc. Natl. Acad. Sci. USA, 101, 1846-1851.
[Shin 2005] Shin, Y.; Vaziri, N.D.; Willekes, N.; Kim, C.H.; Joles, J.A. Effects of gender on hepatic HMG-CoA reductase, cholesterol 7alpha-hydroxylase, and LDL receptor in hereditary analbuminemia (2005), Am. J. Physiol. Endocrinol. Metab., 289, E993-E998.
[Maeda 2005] Maeda, Y.; Nagatomo, H.; Kuroki, N.; Nagatomo, J.; Uchiyama, F.; Shimozono, K.; Kohno, Y.; Chijiiwa, K. Bile acid biosynthesis during liver regeneration: enzyme activities of cholesterol 7alpha-hydroxylase and 3beta-hydroxy-delta5-C27-steroid dehydrogenase in rats (2005), Ann. Clin. Lab. Sci., 35, 323-328.
[Handschin 2005] Handschin, C.; Gnerre, C.; Fraser, D.J.; Martinez-Jimenez, C.; Jover, R.; Meyer, U.A. Species-specific mechanisms for cholesterol 7alpha-hydroxylase (CYP7A1) regulation by drugs and bile acids (2005), Arch. Biochem. Biophys., 434, 75-85.
[Abrahamsson 2005] Abrahamsson, A.; Krapivner, S.; Gustafsson, U.; Muhrbeck, O.; Eggertsen, G.; Johansson, I.; Persson, I.; Angelin, B.; Ingelman-Sundberg, M.; Bjoerkhem, I.; Einarsson, C.; vant Hooft, F.M. Common polymorphisms in the CYP7A1 gene do not contribute to variation in rates of bile acid synthesis and plasma LDL cholesterol concentration (2005), Atherosclerosis, 182, 37-45.
[Stroup 2005] Stroup, D.; Ramsaran, J.R. Cholesterol 7alpha-hydroxylase is phosphorylated at multiple amino acids (2005), Biochem. Biophys. Res. Commun., 329, 957-965.
[Charoenteeraboon 2005] Charoenteeraboon, J.; Nithipatikom, K.; Campbell, W.B.; Piyachaturawat, P.; Wilairat, P.; Rongnoparut, P. Induction of human cholesterol 7alpha-hydroxylase in HepG2 cells by 2,4,6-trihydroxyacetophenone (2005), Eur. J. Pharmacol., 515, 43-46.
[Wang 2007] Wang, J.; Olin, M.; Rozell, B.; Bjoerkhem, I.; Einarsson, C.; Eggertsen, G.; Gafvels, M. Differential hepatocellular zonation pattern of cholesterol 7alpha-hydroxylase (Cyp7a1) and sterol 12alpha-hydroxylase (Cyp8b1) in the mouse (2007), Histochem. Cell Biol., 127, 253-261.
[Li 2006] Li, T.; Kong, X.; Owsley, E.; Ellis, E.; Strom, S.; Chiang, J.Y. Insulin regulation of cholesterol 7alpha-hydroxylase expression in human hepatocytes: roles of forkhead box O1 and sterol regulatory element-binding protein 1c (2006), J. Biol. Chem., 281, 28745-28754.
[Hubacek 2006] Hubacek, J.A.; Bobkova, D. Role of cholesterol 7alpha-hydroxylase (CYP7A1) in nutrigenetics and pharmacogenetics of cholesterol lowering (2006), Mol. Diagn. Ther., 10, 93-100.
[Shibata 2007] Shibata, S.; Hayakawa, K.; Egashira, Y.; Sanada, H. Hypocholesterolemic mechanism of Chlorella: Chlorella and its indigestible fraction enhance hepatic cholesterol catabolism through up-regulation of cholesterol 7alpha-hydroxylase in rats (2007), Biosci. Biotechnol. Biochem., 71, 916-925.
[Lee 2008] Lee, M.S.; Park, J.Y.; Freake, H.; Kwun, I.S.; Kim, Y. Green tea catechin enhances cholesterol 7alpha-hydroxylase gene expression in HepG2 cells (2008), Br. J. Nutr., 99, 1182-1185.
[Hubacek 2008] Hubacek, J.A.; Bobkova, D.; Bohuslavova, R.; Poledne, R. Differences in expression of cholesterol 7alpha-hydroxylase between PHHC and Wistar rats (2008), Folia Biol. (Praha), 54, 18-23.
[Mitro 2007] Mitro, N.; Godio, C.; De Fabiani, E.; Scotti, E.; Galmozzi, A.; Gilardi, F.; Caruso, D.; Chacon, A.B.; Crestani, M. Insights in the regulation of cholesterol 7alpha-hydroxylase gene reveal a target for modulating bile acid synthesis (2007), Hepatology, 46, 885-897.
[Cheng 2008] Cheng, Z.; Zhou, H.; Luther, M.; Yin, J.J.; Yu, L.L. Effects of wheat antioxidants on oxygen diffusion-concentration products in liposomes and mRNA levels of HMG-CoA reductase and cholesterol 7alpha-hydroxylase in primary rat hepatocytes (2008), J. Agric. Food Chem., 56, 5033-5042.
[Noshiro 2007] Noshiro, M.; Usui, E.; Kawamoto, T.; Kubo, H.; Fujimoto, K.; Furukawa, M.; Honma, S.; Makishima, M.; Honma, K.; Kato, Y. Multiple mechanisms regulate circadian expression of the gene for cholesterol 7alpha-hydroxylase (Cyp7a), a key enzyme in hepatic bile acid biosynthesis (2007), J. Biol. Rhythms, 22, 299-311.
[Srivastava 2008] Srivastava, A.; Pandey, S.N.; Choudhuri, G.; Mittal, B. Role of genetic variant A-204C of cholesterol 7alpha-hydroxylase (CYP7A1) in susceptibility to gallbladder cancer (2008), Mol. Genet. Metab., 94, 83-89.
[Gilardi 2007] Gilardi, F.; Mitro, N.; Godio, C.; Scotti, E.; Caruso, D.; Crestani, M.; De Fabiani, E. The pharmacological exploitation of cholesterol 7alpha-hydroxylase, the key enzyme in bile acid synthesis: from binding resins to chromatin remodelling to reduce plasma cholesterol (2007), Pharmacol. Ther., 116, 449-472.
[Wooton-Kee 2008] Wooton-Kee, C.; Cohen, D.; Vore, M. Increased cholesterol 7alpha-hydroxylase expression and size of the bile acid pool in the lactating rat (2008), Am. J. Physiol. Gastrointest. Liver Physiol., 294, G1009-G1016.
[Burke 2009] Burke, K.T.; Horn, P.S.; Tso, P.; Heubi, J.E.; Woollett, L.A. Hepatic bile acid metabolism in the neonatal hamster: expansion of the bile acid pool parallels increased Cyp7a1 expression levels (2009), Am. J. Physiol. Gastrointest. Liver Physiol., 297, G144-G151.
[Kojima 2009] Kojima, M.; Ashino, T.; Yoshida, T.; Iwakura, Y.; Sekimoto, M.; Degawa, M. IL-1 regulates the Cyp7a1 gene and serum total cholesterol level at steady state in mice (2009), Biochem. Biophys. Res. Commun., 379, 239-242.
[Li 2009] Li, T.; Ma, H.; Park, Y.J.; Lee, Y.K.; Strom, S.; Moore, D.D.; Chiang, J.Y. Forkhead box transcription factor O1 inhibits cholesterol 7alpha-hydroxylase in human hepatocytes and in high fat diet-fed mice (2009), Biochim. Biophys. Acta, 1791, 991-996.
[Han 2009] Han, S.; Chiang, J.Y. Mechanism of vitamin D receptor inhibition of cholesterol 7alpha-hydroxylase gene transcription in human hepatocytes (2009), Drug Metab. Dispos., 37, 469-478.
[Song 2009] Song, K.H.; Li, T.; Owsley, E.; Strom, S.; Chiang, J.Y. Bile acids activate fibroblast growth factor 19 signaling in human hepatocytes to inhibit cholesterol 7alpha-hydroxylase gene expression (2009), Hepatology, 49, 297-305.
[Nass 2008] Nass, N.; Schoeps, R.; Ulbrich-Hofmann, R.; Simm, A.; Hohndorf, L.; Schmelzer, C.; Raith, K.; Neubert, R.H.; Eder, K. Screening for nutritive peptides that modify cholesterol 7alpha-hydroxylase expression (2008), J. Agric. Food Chem., 56, 4987-4994.
[Xie 2009] Xie, Y.; Blanc, V.; Kerr, T.A.; Kennedy, S.; Luo, J.; Newberry, E.P.; Davidson, N.O. Decreased expression of cholesterol 7alpha-hydroxylase and altered bile acid metabolism in Apobec-1-/- mice lead to increased gallstone susceptibility (2009), J. Biol. Chem., 284, 16860-16871.
[Taniguchi 2008] Taniguchi, M.; Nagao, K.; Inoue, K.; Imaizumi, K. Cholesterol lowering effect of sulfur-containing amino acids added to a soybean protein diet in rats (2008), J. Nutr. Sci. Vitaminol., 54, 448-453.
[Zhang 2009] Zhang, L.; Huang, X.; Meng, Z.; Dong, B.; Shiah, S.; Moore, D.D.; Huang, W. Significance and mechanism of CYP7a1 gene regulation during the acute phase of liver regeneration (2009), Mol. Endocrinol., 23, 137-145.
[Zhou 2009] Zhou, X.; Han, Y.; Liu, J.; Gao, L.; Zhao, J. Decreased protein and gene expression of hepatic cholesterol 7a-hydroxylase associated with dilated endoplasmic reticulum in chronic hypothyroid rats (2009), Pathol. Int., 59, 729-734.
[De Castro-Oros 2010] De Castro-Oros, I.; Pampin, S.; Cofan, M.; Mozas, P.; Pinto, X.; Salas-Salvado, J.; Rodriguez-Rey, J.C.; Ros, E.; Civeira, F.; Pocovi, M. Promoter variant -204A>C of the cholesterol 7alpha-hydroxylase gene: Association with response to plant sterols in humans and increased transcriptional activity in transfected HepG2 cells (2010), Clin. Nutr., 30, 239-246.
[Wooton-Kee 2010] Wooton-Kee, C.; Coy, D.; Athippozhy, A.; Zhao, T.; Jones, B.; Vore, M. Mechanisms for increased expression of cholesterol 7alpha-hydroxylase (Cyp7a1) in lactating rats (2010), Hepatology, 51, 277-285.
[Li 2010a] Li, T.; Owsley, E.; Matozel, M.; Hsu, P.; Novak, C.M.; Chiang, J.Y. Transgenic expression of cholesterol 7alpha-hydroxylase in the liver prevents high-fat diet-induced obesity and insulin resistance in mice (2010), Hepatology, 52, 678-690.
[Song 2010] Song, K.H.; Li, T.; Owsley, E.; Chiang, J.Y. A putative role of micro RNA in regulation of cholesterol 7alpha-hydroxylase expression in human hepatocytes (2010), J. Lipid Res., 51, 2223-2233.
[Li 2010b] Li, T.; Chanda, D.; Zhang, Y.; -SikChoi, H.; Chiang, J. Glucose stimulates cholesterol 7 alpha-hydroxylase gene transcription in human hepatocytes (2010), J. Lipid Res., 51, 832-842.
[Michelini 2012] Michelini, E.; Donati, M.; Aldini, R.; Cevenini, L.; Mezzanotte, L.; Nardini, P.; Foschi, C.; Zvi, I.B.; Cevenini, M.; Montagnani, M.; Marangoni, A.; Roda, A.; Cevenini, R. Dual-color bioluminescent assay using infected HepG2 cells sheds new light on Chlamydia pneumoniae and human cytomegalovirus effects on human cholesterol 7alpha-hydroxylase (CYP7A1) transcription (2012), Anal. Biochem., 430, 92-96.
[Li 2011] Li, T.; Matozel, M.; Boehme, S.; Kong, B.; Nilsson, L.M.; Guo, G.; Ellis, E.; Chiang, J.Y. Overexpression of cholesterol 7alpha-hydroxylase promotes hepatic bile acid synthesis and secretion and maintains cholesterol homeostasis (2011), Hepatology, 53, 996-1006.
[Li 2013] Li, T.; Francl, J.M.; Boehme, S.; Chiang, J.Y. Regulation of cholesterol and bile acid homeostasis by the cholesterol 7alpha-hydroxylase/steroid response element-binding protein 2/microRNA-33a axis in mice (2013), Hepatology, 58, 1111-1121.
[Shinkyo 2011] Shinkyo, R.; Xu, L.; Tallman, K.A.; Cheng, Q.; Porter, N.A.; Guengerich, F.P. Conversion of 7-dehydrocholesterol to 7-ketocholesterol is catalyzed by human cytochrome P450 7A1 and occurs by direct oxidation without an epoxide intermediate (2011), J. Biol. Chem., 286, 33021-33028.
[Kawase 2013] Kawase, A.; Yamada, A.; Gamou, Y.; Tahara, C.; Takeshita, F.; Murata, K.; Matsuda, H.; Samukawa, K.; Iwaki, M. Increased effects of ginsenosides on the expression of cholesterol 7alpha-hydroxylase but not the bile salt export pump are involved in cholesterol metabolism (2013), J. Nat. Med., 67, 545-553.
[Frank 2015] Frank, D.J.; Waddling, C.A.; La, M.; Ortiz de Montellano, P.R. Cytochrome P450 125A4, the third cholesterol C-26 hydroxylase from Mycobacterium smegmatis (2015), Biochemistry, 54, 6909-6916.
[Krishnamurthy 2016] Krishnamurthy, K.; Glaser, S.; Alpini, G.; Cardounel, A.J.; Liu, Z.; Ilangovan, G. Heat shock factor-1 knockout enhances cholesterol 7alpha hydroxylase (CYP7A1) and multidrug transporter (MDR1) gene expressions to attenuate atherosclerosis (2016), Cardiovasc. Res., 111, 74-83.
[Chow 2014] Chow, E.C.; Magomedova, L.; Quach, H.P.; Patel, R.; Durk, M.R.; Fan, J.; Maeng, H.J.; Irondi, K.; Anakk, S.; Moore, D.D.; Cummins, C.L.; Pang, K.S. Vitamin D receptor activation down-regulates the small heterodimer partner and increases CYP7A1 to lower cholesterol (2014), Gastroenterology, 146, 1048-1059.
[Tempel 2014] Tempel, W.; Grabovec, I.; MacKenzie, F.; Dichenko, Y.V.; Usanov, S.A.; Gilep, A.A.; Park, H.W.; Strushkevich, N. Structural characterization of human cholesterol 7alpha-hydroxylase (2014), J. Lipid Res., 55, 1925-1932.
[Fu 2014] Fu, Z.D.; Cui, J.Y.; Klaassen, C.D. Atorvastatin induces bile acid-synthetic enzyme Cyp7a1 by suppressing FXR signaling in both liver and intestine in mice (2014), J. Lipid Res., 55, 2576-2586.
[Lammel Lindemann 2014] Lammel Lindemann, J.A.; Angajala, A.; Engler, D.A.; Webb, P.; Ayers, S.D. Thyroid hormone induction of human cholesterol 7 alpha-hydroxylase (Cyp7a1) in vitro (2014), Mol. Cell. Endocrinol., 388, 32-40.